Organism: Homo sapiens
Source: HTRIdb
Content: experimentally verified transcription factor binding to human genes, grouped by technique and paper

Chromatin Immunoprecipitation, PMID 17062732 (1):
- PML (PML nuclear body scaffold)

Electrophoretic Mobility Shift Assay, PMID 8647845 (1):
IRF1

Transcription factor: STAT2 (signal transducer and activator of transcription 2)
